luteolin-7-glucoside
Homo sapiens, Comparative Toxicogenomics Database, MeSH C066408

Luteolin-7-glucoside results in increased expression of protein:
- BAX, CDKN1A, FAS, RIPK1, TNFRSF10B, TNFRSF1A (PMID 34165247)

Luteolin-7-glucoside results in decreased expression of protein:
- BCL2, BCL2L1, CCNA2, CCNB1, CDK2 (PMID 34165247)

Luteolin-7-glucoside results in decreased phosphorylation of protein:
- AKT1, CDK1, MAPK1, MAPK3 (PMID 34165247)

Luteolin-7-glucoside results in increased cleavage of protein:
- CASP3, CASP8, CASP9, PARP1 (PMID 34165247)

Luteolin-7-glucoside results in increased activity of protein:
- ESR1, ESR2 (PMID 31381935)

Luteolin-7-glucoside results in increased expression of protein alternative form:
- BID (PMID 34165247)

Interactions in context:
- [luteolin-7-glucoside co-treated with Hydrogen Peroxide] results in increased phosphorylation of AKT1 protein (PMID 31157476)
- luteolin-7-glucoside inhibits the reaction [1-Methyl-4-phenylpyridinium results in decreased expression of BCL2 protein] (PMID 31381935)
- luteolin-7-glucoside inhibits the reaction [Hydrogen Peroxide results in decreased expression of BCL2 protein] (PMID 31157476)
- benzyloxycarbonylvalyl-alanyl-aspartyl fluoromethyl ketone inhibits the reaction [luteolin-7-glucoside results in increased cleavage of CASP3 protein] (PMID 34165247)
- luteolin-7-glucoside inhibits the reaction [1-Methyl-4-phenylpyridinium results in increased expression of CASP3 protein modified form] (PMID 31381935)
- luteolin-7-glucoside inhibits the reaction [Hydrogen Peroxide results in increased cleavage of CASP3 protein] (PMID 31157476)
- luteolin-7-glucoside inhibits the reaction [Hydrogen Peroxide results in decreased activity of CAT protein] (PMID 31157476)
- 1,3-bis(4-hydroxyphenyl)-4-methyl-5-(4-(2-piperidinylethoxy)phenol)-1H-pyrazole inhibits the reaction [luteolin-7-glucoside inhibits the reaction [1-Methyl-4-phenylpyridinium results in decreased phosphorylation of ESR1 protein]] (PMID 31381935)
- Fulvestrant inhibits the reaction [luteolin-7-glucoside inhibits the reaction [1-Methyl-4-phenylpyridinium results in decreased phosphorylation of ESR1 protein]] (PMID 31381935)
- luteolin-7-glucoside inhibits the reaction [1-Methyl-4-phenylpyridinium results in decreased phosphorylation of ESR1 protein] (PMID 31381935)
- 4-(2-phenyl-5,7-bis(trifluoromethyl)pyrazolo(1,5-a)pyrimidin-3-yl)phenol inhibits the reaction [luteolin-7-glucoside inhibits the reaction [1-Methyl-4-phenylpyridinium results in decreased phosphorylation of ESR2 protein]] (PMID 31381935)
- Fulvestrant inhibits the reaction [luteolin-7-glucoside inhibits the reaction [1-Methyl-4-phenylpyridinium results in decreased phosphorylation of ESR2 protein]] (PMID 31381935)
- luteolin-7-glucoside inhibits the reaction [1-Methyl-4-phenylpyridinium results in decreased phosphorylation of ESR2 protein] (PMID 31381935)
- 1,3-bis(4-hydroxyphenyl)-4-methyl-5-(4-(2-piperidinylethoxy)phenol)-1H-pyrazole inhibits the reaction [luteolin-7-glucoside inhibits the reaction [1-Methyl-4-phenylpyridinium results in decreased expression of FOS protein]] (PMID 31381935)
- 4-(2-phenyl-5,7-bis(trifluoromethyl)pyrazolo(1,5-a)pyrimidin-3-yl)phenol inhibits the reaction [luteolin-7-glucoside inhibits the reaction [1-Methyl-4-phenylpyridinium results in decreased expression of FOS protein]] (PMID 31381935)
- Fulvestrant inhibits the reaction [luteolin-7-glucoside inhibits the reaction [1-Methyl-4-phenylpyridinium results in decreased expression of FOS protein]] (PMID 31381935)
- luteolin-7-glucoside inhibits the reaction [1-Methyl-4-phenylpyridinium results in decreased expression of FOS protein] (PMID 31381935)
- 1,3-bis(4-hydroxyphenyl)-4-methyl-5-(4-(2-piperidinylethoxy)phenol)-1H-pyrazole inhibits the reaction [luteolin-7-glucoside inhibits the reaction [1-Methyl-4-phenylpyridinium results in decreased phosphorylation of MAPK1 protein]] (PMID 31381935)
- 4-(2-phenyl-5,7-bis(trifluoromethyl)pyrazolo(1,5-a)pyrimidin-3-yl)phenol inhibits the reaction [luteolin-7-glucoside inhibits the reaction [1-Methyl-4-phenylpyridinium results in decreased phosphorylation of MAPK1 protein]] (PMID 31381935)
- Fulvestrant inhibits the reaction [luteolin-7-glucoside inhibits the reaction [1-Methyl-4-phenylpyridinium results in decreased phosphorylation of MAPK1 protein]] (PMID 31381935)
- luteolin-7-glucoside inhibits the reaction [1-Methyl-4-phenylpyridinium results in decreased phosphorylation of MAPK1 protein] (PMID 31381935)
- 1,3-bis(4-hydroxyphenyl)-4-methyl-5-(4-(2-piperidinylethoxy)phenol)-1H-pyrazole inhibits the reaction [luteolin-7-glucoside inhibits the reaction [1-Methyl-4-phenylpyridinium results in decreased phosphorylation of MAPK3 protein]] (PMID 31381935)
- 4-(2-phenyl-5,7-bis(trifluoromethyl)pyrazolo(1,5-a)pyrimidin-3-yl)phenol inhibits the reaction [luteolin-7-glucoside inhibits the reaction [1-Methyl-4-phenylpyridinium results in decreased phosphorylation of MAPK3 protein]] (PMID 31381935)
- Fulvestrant inhibits the reaction [luteolin-7-glucoside inhibits the reaction [1-Methyl-4-phenylpyridinium results in decreased phosphorylation of MAPK3 protein]] (PMID 31381935)
- luteolin-7-glucoside inhibits the reaction [1-Methyl-4-phenylpyridinium results in decreased phosphorylation of MAPK3 protein] (PMID 31381935)
- 2-(4-morpholinyl)-8-phenyl-4H-1-benzopyran-4-one promotes the reaction [luteolin-7-glucoside results in increased cleavage of PARP1 protein] (PMID 34165247)
- benzyloxycarbonylvalyl-alanyl-aspartyl fluoromethyl ketone inhibits the reaction [luteolin-7-glucoside results in increased cleavage of PARP1 protein] (PMID 34165247)
- pyrazolanthrone inhibits the reaction [luteolin-7-glucoside results in increased cleavage of PARP1 protein] (PMID 34165247)
- SB 203580 promotes the reaction [luteolin-7-glucoside results in increased cleavage of PARP1 protein] (PMID 34165247)
- U 0126 inhibits the reaction [luteolin-7-glucoside results in increased cleavage of PARP1 protein] (PMID 34165247)
- 1,3-bis(4-hydroxyphenyl)-4-methyl-5-(4-(2-piperidinylethoxy)phenol)-1H-pyrazole inhibits the reaction [luteolin-7-glucoside inhibits the reaction [1-Methyl-4-phenylpyridinium results in decreased phosphorylation of STAT3 protein]] (PMID 31381935)
- 4-(2-phenyl-5,7-bis(trifluoromethyl)pyrazolo(1,5-a)pyrimidin-3-yl)phenol inhibits the reaction [luteolin-7-glucoside inhibits the reaction [1-Methyl-4-phenylpyridinium results in decreased phosphorylation of STAT3 protein]] (PMID 31381935)
- Fulvestrant inhibits the reaction [luteolin-7-glucoside inhibits the reaction [1-Methyl-4-phenylpyridinium results in decreased phosphorylation of STAT3 protein]] (PMID 31381935)
- luteolin-7-glucoside inhibits the reaction [1-Methyl-4-phenylpyridinium results in decreased phosphorylation of STAT3 protein] (PMID 31381935)

Effects on cell and tissue processes:
- luteolin-7-glucoside results in increased apoptotic process, in Nasopharynx, Cell Line, Tumor (PMID 34165247)
- 2-(4-morpholinyl)-8-phenyl-4H-1-benzopyran-4-one inhibits the reaction [luteolin-7-glucoside inhibits the reaction [Hydrogen Peroxide results in decreased cellular metabolic process]], in Retinal Pigment Epithelium, Cell Line (PMID 31157476)
- 2-(4-morpholinyl)-8-phenyl-4H-1-benzopyran-4-one promotes the reaction [luteolin-7-glucoside results in decreased cellular metabolic process], in Nasopharynx, Cell Line, Tumor (PMID 34165247)
- luteolin-7-glucoside inhibits the reaction [Hydrogen Peroxide results in decreased cellular metabolic process], in Retinal Pigment Epithelium, Cell Line (PMID 31157476)
- luteolin-7-glucoside results in decreased cellular metabolic process, in Nasopharynx, Cell Line, Tumor (PMID 34165247)
- luteolin-7-glucoside results in increased chromosome condensation, in Nasopharynx, Cell Line, Tumor (PMID 34165247)
- [luteolin-7-glucoside affects mitotic cell cycle process] which results in decreased G0 to G1 transition, in Nasopharynx, Cell Line, Tumor (PMID 34165247)
- [luteolin-7-glucoside affects mitotic cell cycle process] which results in increased G2/M transition of mitotic cell cycle, in Nasopharynx, Cell Line, Tumor (PMID 34165247)
- luteolin-7-glucoside inhibits the reaction [[Hydrogen Peroxide affects glutathione biosynthetic process] which results in increased abundance of Glutathione], in Retinal Pigment Epithelium, Cell Line (PMID 31157476)
- luteolin-7-glucoside inhibits the reaction [[Hydrogen Peroxide affects lipid catabolic process] which results in increased abundance of Malondialdehyde], in Retinal Pigment Epithelium, Cell Line (PMID 31157476)
- luteolin-7-glucoside results in increased mitochondrial depolarization, in Nasopharynx, Cell Line, Tumor, Mitochondria (PMID 34165247)
- luteolin-7-glucoside affects mitotic cell cycle process, in Nasopharynx, Cell Line, Tumor (PMID 34165247)
- [luteolin-7-glucoside affects mitotic cell cycle process] which results in increased mitotic S phase, in Nasopharynx, Cell Line, Tumor (PMID 34165247)
- 1,3-bis(4-hydroxyphenyl)-4-methyl-5-(4-(2-piperidinylethoxy)phenol)-1H-pyrazole inhibits the reaction [luteolin-7-glucoside inhibits the reaction [1-Methyl-4-phenylpyridinium results in increased negative regulation of cell population proliferation]], in Neural Stem Cells, Cell Line, Tumor (PMID 31381935)
- 4-(2-phenyl-5,7-bis(trifluoromethyl)pyrazolo(1,5-a)pyrimidin-3-yl)phenol inhibits the reaction [luteolin-7-glucoside inhibits the reaction [1-Methyl-4-phenylpyridinium results in increased negative regulation of cell population proliferation]], in Neural Stem Cells, Cell Line, Tumor (PMID 31381935)
- Fulvestrant inhibits the reaction [luteolin-7-glucoside inhibits the reaction [1-Methyl-4-phenylpyridinium results in increased negative regulation of cell population proliferation]], in Neural Stem Cells, Cell Line, Tumor (PMID 31381935)
- luteolin-7-glucoside inhibits the reaction [1-Methyl-4-phenylpyridinium results in increased negative regulation of cell population proliferation], in Neural Stem Cells, Cell Line, Tumor (PMID 31381935)
- luteolin-7-glucoside inhibits the reaction [1-Methyl-4-phenylpyridinium results in increased positive regulation of apoptotic process], in Neural Stem Cells, Cell Line, Tumor (PMID 31381935)
- luteolin-7-glucoside inhibits the reaction [[Hydrogen Peroxide results in increased reactive oxygen species biosynthetic process] which results in increased abundance of Reactive Oxygen Species], in Retinal Pigment Epithelium, Cell Line (PMID 31157476)
- luteolin-7-glucoside inhibits the reaction [Hydrogen Peroxide results in decreased superoxide dismutase activity], in Retinal Pigment Epithelium, Cell Line (PMID 31157476)
